Requires input from Chen2004(BIOMD0000000056) model but did not work correctly even after integrating both models.
Publication: A quantitative model of the initiation of DNA replication in Saccharomyces cerevisiae predicts the effects of system perturbations. | Ingalls BP, Sudmant P, Ingalls BP, Ingalls BP, Ingalls BP, Duncker BP, Ingalls BP | BMC systems biology , 6/ 2012 , Volume 6 , pages: 78 , PubMed ID: 22738223 | Department of Biology, University of Waterloo, Waterloo, ON, Canada. | Eukaryotic cell proliferation involves DNA replication, a tightly regulated process mediated by a multitude of protein factors. In budding yeast, the initiation of replication is facilitated by the heterohexameric origin recognition complex (ORC). ORC binds to specific origins of replication and then serves as a scaffold for the recruitment of other factors such as Cdt1, Cdc6, the Mcm2-7 complex, Cdc45 and the Dbf4-Cdc7 kinase complex. While many of the mechanisms controlling these associations are well documented, mathematical models are needed to explore the network's dynamic behaviour. We have developed an ordinary differential equation-based model of the protein-protein interaction network describing replication initiation.The model was validated against quantified levels of protein factors over a range of cell cycle timepoints. Using chromatin extracts from synchronized Saccharomyces cerevisiae cell cultures, we were able to monitor the in vivo fluctuations of several of the aforementioned proteins, with additional data obtained from the literature. The model behaviour conforms to perturbation trials previously reported in the literature, and accurately predicts the results of our own knockdown experiments. Furthermore, we successfully incorporated our replication initiation model into an established model of the entire yeast cell cycle, thus providing a comprehensive description of these processes.This study establishes a robust model of the processes driving DNA replication initiation. The model was validated against observed cell concentrations of the driving factors, and characterizes the interactions between factors implicated in eukaryotic DNA replication. Finally, this model can serve as a guide in efforts to generate a comprehensive model of the mammalian cell cycle in order to explore cancer-related phenotypes.

Format: SBML (L2V4)

Annotations: hasProperty (1 statement); Mathematical Modelling Ontology Ordinary differential equation model

This describes A quantitative model of the initiation of DNA replication in Saccharomyces cerevisiae predicts the effects of system perturbations (BioModels MODEL1812050001).